cysI to cysJ operon
Bacillus subtilis 168, SubtiWiki

Genes in order:
1. cysI (BSU_33430): sulfite reductase (NADPH2)
2. cysJ (BSU_33440): sulfite reductase (NADPH2)

Activated by: cysL
Sigma factor: sigA
